1-Methyladenine (cpd01493) in ModelSEED biochemistry

formula C6H8N5, charge 1, mass 149.0; SMILES Cn1cnc2[nH]cnc2c1=[NH2+]; InChIKey SATCOUWSAZBIJO-UHFFFAOYSA-O

Synonyms: 1-methyl-1H-purin-6-amine

KEGG C02216; MetaCyc 1-METHYLADENINE; ChEBI 18083

Formed in:
- H2O + 1-Methyladenosine <=> D-Ribose + 1-Methyladenine (rxn02741, EC 3.2.2.13)
- H2O + 1-Methyladenosine <=> 1-Methyladenine + beta-D-Ribofuranose (rxn15433, EC 3.2.2.13)
- H2O + 1-Methyladenosine <=> 1-Methyladenine + RIBOSE (rxn16848, EC 3.2.2.13)
- H2O + an N(1)-methyl-2'-deoxyadenosine in double-stranded DNA <=> H+ + 1-Methyladenine + a 2'-deoxyribose 5'-phosphate in double-stranded DNA (rxn53929)